Targets of CAT8
Saccharomyces cerevisiae S288C, Saccharomyces Genome Database

Regulator gene: YMR280C, DNA-binding transcription factor CAT8

Activated targets (3):
- ICL1 (YER065C), isocitrate lyase 1: chromatin immunoprecipitation-qPCR; quantitative polymerase chain reaction
- PCK1 (YKR097W), phosphoenolpyruvate carboxykinase PCK1: chromatin immunoprecipitation-qPCR; quantitative polymerase chain reaction
- FBP1 (YLR377C), fructose 1,6-bisphosphate 1-phosphatase: chromatin immunoprecipitation-qPCR; quantitative polymerase chain reaction
